(R,R)-butanediol degradation (MetaCyc pathway; reactions matched in BKMS-react)

1. (R,R)-butane-2,3-diol + NAD+ = (R)-acetoin + NADH + H+
   enzyme: alcohol dehydrogenase (EC 1.1.1.1) [Homo sapiens ADH1A, ADH1B, ADH1C, ADH6, ADH7, ADH5; Mus musculus Adh1, Adh7, Adh5; Saccharomyces cerevisiae S288C ADH1, ADH2, ADH3, ADH4, ADH5, SFA1; Escherichia coli K-12 yiaY, adhE, adhP, eutG, frmA; Arabidopsis thaliana ADH1, At1g22430, At1g22440, At1g32780, At1g64710, At4g22110, At5g24760, At5g42250, ADH2]; (R,R)-butanediol dehydrogenase (EC 1.1.1.4) [Homo sapiens SORD; Saccharomyces cerevisiae S288C BDH1; Bacillus subtilis subsp. subtilis str. 168 bdhA]; glycerol dehydrogenase (EC 1.1.1.6) [Escherichia coli K-12 gldA]; alcohol dehydrogenase [NAD(P)+] (EC 1.1.1.71) [Homo sapiens CBR1; Mus musculus Cbr1]; hydroxypyruvate reductase (EC 1.1.1.81) [Homo sapiens GRHPR; Mus musculus Grhpr; Saccharomyces cerevisiae S288C GOR1; Escherichia coli K-12 ghrA, ghrB; Arabidopsis thaliana HPR2, HPR3]; meso-2,3-butandiol dehydrogenase (EC 1.1.1.B20)
   note: natural substrates
   ids: KEGG R02946; MetaCyc RR-BUTANEDIOL-DEHYDROGENASE-RXN; SABIO-RK 15100,2802; BRENDA BR26052,BS165092,BS421731
Gene names in square brackets are Swiss-Prot proteins with that EC number.